GMP biosynthesis via salvage pathway in Streptococcus pyogenes serotype M3 (strain ATCC BAA-595 / MGAS315)

Class: Purine metabolism

Sub-pathway: GMP from guanine
Step 1 of 1: Hypoxanthine-guanine phosphoribosyltransferase, gene hpt (SpyM3_0011), UniProt P0DD40, EC 2.4.2.8
  hypoxanthine + 5-phospho-alpha-D-ribose 1-diphosphate => IMP + diphosphate [RHEA:17973]
  guanine + 5-phospho-alpha-D-ribose 1-diphosphate => GMP + diphosphate [RHEA:25424]
  Cofactors: Mg(2+)
  Location: Cytoplasm
  Evidence for the pathway: by similarity
